Ca2+ signal transduction pathway and other miscellaneous pathways activate in response to the electrical and mechanical stimulations
Piezoelectric smart biomaterials for bone and cartilage tissue engineering. Jaicy Jacob, et al. Inflamm Regen. 2018;38:2. PMC5828134, Fig. 2

Schematic diagram of ca2+ signal transduction pathway and other miscellaneous pathways activate in response to the electrical and mechanical stimulations. The mechanical stimulation on piezoelectric scaffold will result in the electrical signal generation and which will stimulate the voltage-gated ca2+ channel. Further increase in the intracellular Ca2+ concentration activates the calmodulin (an abbreviation of the calcium-modulated protein) and which will further activate the calcineurin (calcium and calmodulin-dependent serine/threonine protein phosphatase). The activated calcineurin dephosphorylates the NF-AT and it will translocate to the nucleus, where it acts in conjunction with other associated proteins as transcription factors. Also the mechanical stimulation itself can activate the mechanoreceptors present in the membrane and which will lead to the activation of PKC and MAPK signaling cascades. These cascades will result in the synthesis of proteoglycan and inhibition of IL-1, responsible for the breakdown of proteoglycan

Candidate Homo sapiens genes, from OCR of the figure and alias matching: MAPK9, MAPK13, PPP3CC, PPP3R1, PRKCZ, NFAT5, PPP3R2, MAPK8, MAPK11, PRKCG, PRKCH, PRKCI, PRKCQ, MMP3, MAPK14, NFATC1, IL4, MAPK10, ASB1, MAPK3, PRKCD, PRKCE, NFATC3, PPP3CA, PPP3CB, MAPK12, PRKCB, NFATC4, MAPK1, NFATC2, PRKCA, PRKD3
